Organism: Homo sapiens

Regulation collected from pathway and interaction resources:
1. GDF9 (Growth/differentiation factor 9) acts on [this gene product] [Cellinker, EMBRACE, Fantom5, HPRD, Ramilowski2015, SPIKE, iTALK; PMID 16169070, 17145710]
2. Signalling regulators without a cited paper, each activates [this gene product]: STIM1 [KEGG-MEDICUS]; STIM2 [KEGG, KEGG-MEDICUS]
3. AR (Androgen receptor) regulates transcription of [this gene product] [HTRIdb; PMID 20610535]
4. Binding partners, no direction known: COPS6 [HPRD, SPIKE; PMID 16169070, 17145710]; MED31 [HPRD, SPIKE; PMID 16169070]; SETDB1 [HPRD, SPIKE; PMID 16169070, 17145710]; UNC119 [HPRD, SPIKE; PMID 16169070]

Intercellular roles and location: intracellular, ion channel, plasma membrane, transmembrane, transporter

Target: ORAI2
Identifier: Q96SN7
Protein name: Protein orai-2